# The Plasma Membrane Organizing Center, Eisosome (Eisosome) Family (TC 8.A.148)

Transporter Classification Database family. Class 8: Accessory Factors Involved in Transport; subclass 8.A: Auxiliary transport proteins.

The Plasma Membrane Organizing Center, Eisosome (Eisosome) Family

Eisosomes are protein-organized domains in the plasma membranes of fungi and algae (Douglas and Konopka 2014). Eisosomes are also called 'membrane compartment occupied by Can1' (MCC). Can1 is an arginine transporter (TC# 2.A.3.10.4; S. cerevisiae) and TC# 2.A.3.10.20; C. albicans). The fungal plasma membrane is organized into specialized domains that vary in size, stability, and composition. Membrane compartment of eisosome domains were first discovered in Saccharomyces cerevisiae. They represent a novel type of membrane domain that is important for plasma membrane organization, sphingolipid homeostasis, and cell wall morphogenesis. The MCC regions are stable punctate patches that correspond to furrows in the plasma membrane, about 300 nm long and 50 nm deep. These domains contain integral membrane proteins, including the tetraspan proteins Sur7 and Nce2. The eisosome includes proteins peripherally associated with the cytoplasmic side of the MCC, including the Bin/amphiphysin/Rvs-domain proteins, Pil1 and Lsp1, which assemble into filaments that curve the membrane to form the furrows. By comparing MCC/eisosome domains in diverse fungi, researchers are identifying common features that further our understanding of their unique biogenesis, structure, and function (Douglas and Konopka 2014).

EIS1 is required for normal formation of eisosomes, large cytoplasmic protein assemblies that localize to specialized domains in/on plasma membranes and mark the sites of endocytosis (Aguilar et al. 2010). SEG1 is important for the biogenesis of eisosomes, specialized domains on the plasma membrane that cluster specific proteins at sites of membrane invaginations. It is required for efficient incorporation of the eisosomal component PIL1. PIL1 is a negative regulator of cell wall integrity (CWI) in unstressed cells, probably by inhibiting protein kinase PKH1/PHK2 activity and regulating their downstream CWI pathways, the PKC1-MAP kinase pathway and the protein kinase YPK1 pathway. Activity may be regulated by the transient increase of sphingolipid long chain bases during heat stress (Zhang et al. 2004). Together with Pil1, Lsp1 is a main component of eisosomes and forms filaments, structures at the cell periphery underneath the plasma membrane that mark the site of endocytosis. Lsp1 may be a negative regulator of CWI in unstressed cells, probably by inhibiting protein kinase PKH1/PHK2 activity and regulating their downstream CWI pathways. Activity may be regulated by the transient increase of sphingolipid long chain bases during heat stress (Zhang et al. 2004). Sur7 is a 4 TMS protein involved in sporulation and endocytosis, affecting the sphingolipid composition of the plasma membrane (Young et al. 2002). The eisosome contains many transport proteins such as Can1 and influences their activities. Nce2 (Nce102) contains a MARVEL domain that regulates actin organization (Douglas et al. 2013).